Organism: Homo sapiens
Source: CORUM
Cell line: HEK cells
Purification: coimmunoprecipitation; fluorescent resonance energy transfer
Reference: PMID 16740636

Subunits (2):
- CACNA1I (calcium voltage-gated channel subunit alpha1 I): Voltage-dependent T-type calcium channel subunit alpha-1I
- CATSPER1 (cation channel sperm associated 1): Cation channel sperm-associated protein 1

Complex: CACNA1I-CATSPER1 complex
CatSper1 and CatSper2 can associate with and modulate the function of the Cav3.3 channel, which might be important in the regulation of sperm function.
Synonyms: Cav3.3-CATSPER complex
Functions: voltage-gated calcium channel activity; calcium ion transport; spermatogenesis
